ZNF45: pathway-derived functional interactions
Reactome functional interaction network. Organism: Homo sapiens.

- ZNF45 is functionally linked, without direction, to [same complex, shared input] TRIM28.